ERH (enhancer of rudimentary homolog (Drosophila))
Signalling relations curated in SPIKE. Organism: Homo sapiens.

- Interacts with: ACP6 (IP) [PMID 17353931]; PRKAB1 (Y2H) [PMID 17145710]; PSPH (Y2H) [PMID 17145710]; HSPA8 (IP) [PMID 16169070]; NUDT21 (IP) [PMID 16713569]; ILK (Y2H) [PMID 17145710, 17353931]; BIN3 (IP) [PMID 17353931]; MED31 (IP) [PMID 16169070]; TRAF6 (Y2H) [PMID 17145710]; TP53 (IP) [PMID 16169070, 16713569]; IGSF21 (Y2H) [PMID 16169070, 17145710]; TLE1 (IP) [PMID 16169070]; COPS6 (IP) [PMID 16169070]; COPS5 (IP) [PMID 16713569]; CTDP1 (IP) [PMID 15670829]; SH3GL2 (IP) [PMID 16169070, 16713569]; RNPS1 (Y2H) [PMID 17145710]; UNC119 (IP) [PMID 16169070]; CNBP (Y2H) [PMID 17145710, 17353931]; SETDB1 (IP) [PMID 16169070]; EIF1B (Y2H) [PMID 17145710, 17353931]